MNXR188864: Succinyl-coA reductase (NADPH)

Reaction: succinyl-CoA + H(+) + NADPH = succinate semialdehyde + NADP(+) + CoA
Mass and charge balanced.
Compounds:
- succinyl-CoA (MNXM1104774; chebi:57292), C25H35N7O19P3S, charge -5, SMILES CC(C)(COP(=O)([O-])OP(=O)([O-])OC[C@H]1O[C@@H](N2C=NC3=C2N=CN=C3N)[C@H](O)[C@@H]1OP(=O)([O-])[O-])[C@@H](O)C(=O)NCCC(=O)NCCSC(=O)CCC(=O)[O-]
- H(+) (MNXM1; mnx:PROTON), H, charge 1, SMILES [H+]
- NADPH (MNXM738702; chebi:57783), C21H26N7O17P3, charge -4, SMILES NC(=O)C1=CN([C@@H]2O[C@H](COP(=O)([O-])OP(=O)([O-])OC[C@H]3O[C@@H](N4C=NC5=C4N=CN=C5N)[C@H](OP(=O)([O-])[O-])[C@@H]3O)[C@@H](O)[C@H]2O)C=CC1
- succinate semialdehyde (MNXM172; chebi:57706), C4H5O3, charge -1, SMILES O=CCCC(=O)[O-]
- NADP(+) (MNXM5; chebi:58349), C21H25N7O17P3, charge -3, SMILES NC(=O)C1=CC=C[N+]([C@@H]2O[C@H](COP(=O)([O-])OP(=O)([O-])OC[C@H]3O[C@@H](N4C=NC5=C4N=CN=C5N)[C@H](OP(=O)([O-])[O-])[C@@H]3O)[C@@H](O)[C@H]2O)=C1
- CoA (MNXM727276; chebi:57287), C21H32N7O16P3S, charge -4, SMILES CC(C)(COP(=O)([O-])OP(=O)([O-])OC[C@H]1O[C@@H](N2C=NC3=C2N=CN=C3N)[C@H](O)[C@@H]1OP(=O)([O-])[O-])[C@@H](O)C(=O)NCCC(=O)NCCS
EC numbers: 1.2.1.76 (succinate-semialdehyde dehydrogenase (acetylating))

The same reaction in each source database:
- BiGG SSCOARy (Succinyl-coA reductase (NADPH)): Coenzyme A + Nicotinamide adenine dinucleotide phosphate + Succinic semialdehyde = H+ + Nicotinamide adenine dinucleotide phosphate - reduced + Succinyl-CoA
- KEGG R09280 (succinate-semialdehyde:NADP+ oxidoreductase (CoA-acylating)): Succinyl-CoA + NADPH + H+ <=> Succinate semialdehyde + NADP+ + CoA
- MetaCyc RXN-8891: succinate semialdehyde + NADP+ + coenzyme A <=> succinyl-CoA + NADPH + H+
- Rhea 26450: succinate semialdehyde + NADP(+) + CoA = succinyl-CoA + NADPH + H(+)
- ModelSEED rxn16140 (succinate-semialdehyde:NADP+ oxidoreductase (CoA-acylating); R09280; coenzyme-A-dependent succinate-semialdehyde dehydrogenase; succinate semialdehyde:NADP+ oxidoreductase (CoA-acylating); succinate-semialdehyde dehydrogenase (acylating); succinyl-coA reductase): NADPH + H+ + Succinyl-CoA = NADP + CoA + 4-Oxobutanoate
